Class: enzyme

Ligands:
1. Approved drug: trilaciclib (inhibitor, inhibition; pIC50 7.3; human; PMID 26826116)
2. AT-7519 (inhibitor, inhibition; pIC50 8.0; human; PMID 19174555)
3. AZD5438 (inhibitor, inhibition; pIC50 7.7; human; PMID 19509270)
4. BMS-387032 (inhibitor, inhibition; pKi 8.4; human; PMID 23252711)
5. BS-194 (inhibitor, inhibition; pIC50 7.1; human; PMID 21080703)
6. CDK inhibitor 4.35 (inhibitor, inhibition; pIC50 7.6; human; PMID 30943029)
7. CDK12 inhibitor 2 (inhibitor, inhibition; pIC50 4.8; human; PMID 30067358)
8. [this target] inhibitor 1-7a-B1 (inhibitor, inhibition; pIC50 8.2; human; PMID 40392624)
9. CGP74514A (inhibitor, inhibition, non-selective; pIC50 5.8; human; PMID 30234987)
10. NVP-2 (inhibitor, inhibition, selective; pIC50 9.3; human)
11. RGB-286638 (inhibitor, inhibition; pIC50 9.0; human; PMID 23807770)
12. SU9516 (inhibitor, inhibition, non-selective; pIC50 5.8; human; PMID 30234987)
13. SY-5609 (inhibitor, inhibition; pIC50 5.7; human; PMID 34726887)
14. THAL-SNS-032 (inhibitor, inhibition; pIC50 8.4; human; PMID 29251720)
15. asnuciclib (inhibitor, inhibition; pKi 8.4; human; PMID 23301767)
16. atuveciclib (inhibitor, inhibition; pIC50 7.9; human; PMID 28961375)
17. atuveciclib (inhibitor, inhibition; pIC50 6.4; human; PMID 34264057)
18. compound 18 [PMID: 20873740] (inhibitor, inhibition; pIC50 6.4; human; PMID 20873740)
19. compound 89S [PMID: 19115845] (inhibitor, inhibition; pIC50 7.6; human; PMID 19115845)
20. dinaciclib (inhibitor, inhibition; pIC50 8.4; human; PMID 24007471)
21. enitociclib (inhibitor, inhibition; pIC50 8.5; human; PMID 34264057)
22. fadraciclib (inhibitor, inhibition; pIC50 7.0; human)
23. istisociclib (inhibitor, inhibition, selective; pIC50 8.2; human; PMID 37967851)
24. kinase inhibitor 2 [PMID: 30199702] (inhibitor, inhibition, non-selective; pIC50 7.3; human; PMID 30199702)
25. milciclib (inhibitor, inhibition; pIC50 5.1; human; PMID 30234987)
26. riviciclib (inhibitor, inhibition; pIC50 7.7; human; PMID 17363486)
27. samuraciclib (inhibitor, inhibition; pIC50 5.9; human; PMID 29545334)
28. seliciclib (inhibitor, inhibition; pKi 6.1; human; PMID 23252711)
29. voruciclib (inhibitor, inhibition, non-selective; pIC50 7.7; human; PMID 26606677)
30. zemirciclib (inhibitor, inhibition; pIC50 8.4; human; PMID 33306391)
31. zotiraciclib (inhibitor, inhibition; pIC50 8.5; human; PMID 21860433)
32. [this target] PROTAC C3 (binding; human; PROTAC; PMID 39895086)
33. KI-CDK9d-32 (binding; human; PROTAC; PMID 40154489)

Target: cyclin dependent kinase 9
Family: CDK9 subfamily
Genes: human CDK9; mouse Cdk9; rat Cdk9